Pathway figure: Schematic model of the central autonomic thermoregulatory pathway and neurotransmitters regulating brown adipose tissue (BAT)
Paper: Autonomic regulation of brown adipose tissue thermogenesis in health and disease: potential clinical applications for altering BAT thermogenesis. Domenico Tupone, et al. Front Neurosci. 2014;8:14. PMC3916784, Figure 1

Caption: Schematic model of the central autonomic thermoregulatory pathway and neurotransmitters regulating brown adipose tissue (BAT). Cool and warm cutaneous thermal sensory receptors excite primary sensory neurons in the dorsal root ganglia which relay thermal information to second-order thermal sensory neurons in the dorsal horn (DH). Cool and warm sensory neurons in DH release glutamate to activate third-order sensory neurons in the external lateral (LPBel) and dorsal (LPBd) subnuclei, respectively, of the lateral parabrachial nucleus. Thermal signals for involuntary thermoregulatory responses are transmitted from the LPB to the preoptic area (POA) which contains a population of BAT-regulating, GABAergic, warm-sensitive (W-S) neurons in the medial preoptic area (MPA) that project to inhibit glutamatergic, BAT sympathoexcitatory neurons in the dorsomedial hypothalamus and dorsal hypothalamic area (DMH-DA). In the median preoptic (MnPO) subnucleus, we postulate that GABAergic interneurons, activated by cool-activated neurons in LPBel, inhibit W-S neurons, while excitatory interneurons, excited by warm-activated neurons in LPBd, excite W-S neurons. Prostaglandin (PG) E2 binds to EP3 receptors to inhibit the activity of W-S neurons in the POA. The activity of BAT sympathoexcitatory neurons in the DMH-DA, determined by the balance of a glutamatergic excitation of unknown origin and a GABAergic inhibition from W-S POA neurons, excites BAT sympathetic premotor neurons in the rostral ventromedial medulla, including the rostral raphe pallidus (rRPa) and parapyramidal area (PaPy), that project to BAT sympathetic preganglionic neurons (SPN) in the spinal intermediolateral nucleus (IML). Some BAT premotor neurons can release glutamate (GLU) to excite BAT SPNs and increase BAT sympathetic nerve activity, while others can release serotonin (5-HT) to interact with 5-HT1A receptors, potentially on inhibitory interneurons in the IML, to increase the BAT sympathetic outflow, and thermogenesis. Regions with modulatory inputs to the thermoregulatory pathway include the paraventricular hypothalamic nucleus (PVH) which exerts an inhibitory influence on BAT thermogenesis. Orexinergic neurons in the perifornical lateral hypothalamus (PeF-LH) project to the rRPa to increase the excitability of BAT sympathetic premotor neurons. Activation of neurons in the ventrolateral medulla (VLM) or in the nucleus of the solitary tract (NTS) produces an inhibition of BAT thermogenesis. Norepinephrine (NE) release from the rRPa terminals of VLM catecholaminergic neurons contributes to the VLM-evoked BAT sympathoinhibition via alpha 2 adrenergic receptors on BAT sympathetic premotor neurons. VGLUT3, vesicular glutamate transporter 3.
